Cerebellum (CB)-specific biological processes in Alzheimer’s disease (AD) brain
Regional protein expression in human Alzheimer’s brain correlates with disease severity. Jingshu Xu, et al. Commun Biol. 2019;2:43. PMC6361956, F5

Cerebellum (CB)-specific biological processes in Alzheimer’s disease (AD) brain. a In total, 120 proteins that showed CB-specific alterations were enriched for molecular processes in STRING using default setting. Each node represents a protein, and proteins involved in b significantly enriched pathways were highlighted. c Dysregulation of the mitochondrial electron transport chain was highlighted by pathway analysis, and proteins affected mapped (red star) into the NADH dehydrogenase complex in KEGG oxidative phosphorylation map

Candidate Homo sapiens genes, from OCR of the figure and alias matching: SVIP, PCP4, OMG, MAP6, VCP, EDF1, CD47, HAGH, TKT, RCN1, GLOD4, VCL, RHOB, NUTF2, COMT, APOE, MBP, SNX3, WASL, GNG10, NCAM2, APP, BCKDHA, SYT2, GNAS, THY1, CAPZB, FLOT2, ACADS, EIF4B, SNCB, COMP, NEO1, SAMD9L, NDUFB4, ARHGAP26, MT-CYB, NDN
